MNXR180910: UDP-galactose:O-glycan 1,3-alpha-D-galactosyltransferase (4hproaraara(gal)gal)

Reaction: UDP (MNXM1102128) + Hyp(4-b1)Ara(2-b1)Ara[(2-a1)Gal](3-a1)Gal (MNXM148283) = UDP-alpha-D-galactose (MNXM1104754) + Hyp(4-b1)Ara(2-b1)Ara(2-a1)Gal (MNXM146574)
Not balanced or not checked.
Compounds:
- UDP (MNXM1102128; chebi:58223), C9H11N2O12P2, charge -3, SMILES O=C1C=CN([C@@H]2O[C@H](COP(=O)([O-])OP(=O)([O-])[O-])[C@@H](O)[C@H]2O)C(=O)N1
- Hyp(4-b1)Ara(2-b1)Ara[(2-a1)Gal](3-a1)Gal (MNXM148283; biggM:4hproaraara_gal_gal)
- UDP-alpha-D-galactose (MNXM1104754; chebi:66914), C15H22N2O17P2, charge -2, SMILES O=C1C=CN([C@@H]2O[C@H](COP(=O)([O-])OP(=O)([O-])O[C@H]3O[C@H](CO)[C@H](O)[C@H](O)[C@H]3O)[C@@H](O)[C@H]2O)C(=O)N1
- Hyp(4-b1)Ara(2-b1)Ara(2-a1)Gal (MNXM146574; biggM:4hproaraaragal)

The same reaction in each source database:
- BiGG A3GALT3 (UDP-galactose:O-glycan 1,3-alpha-D-galactosyltransferase (4hproaraara(gal)gal)): UDP C9H11N2O12P2 + Hyp(4-b1)Ara(2-b1)Ara[(2-a1)Gal](3-a1)Gal = UDPgalactose + Hyp(4-b1)Ara(2-b1)Ara(2-a1)Gal
- ModelSEED rxn35327 (UDP-galactose:O-glycan 1,3-alpha-D-galactosyltransferase (4hproara(aragal)gal); R_A3GALT1): UDP-galactose + Hyp(4-b1)Ara(2-b1)Ara(2-a1)Gal = UDP + Hyp(4-b1)Ara(2-b1)Ara[(2-a1)Gal](3-a1)Gal
